1-(5-fluoropentyl)-3-(4-methyl-1-naphthoyl)indole
Mus musculus, Comparative Toxicogenomics Database, MeSH C000594853

1-(5-fluoropentyl)-3-(4-methyl-1-naphthoyl)indole results in decreased activity of protein:
- Cyp1a1 (PMID 25374372)

Interactions in context:
- 1-(5-fluoropentyl)-3-(4-methyl-1-naphthoyl)indole binds to and results in increased activity of CNR2 protein (PMID 27194477)

Effects on cell and tissue processes:
- [1-(5-fluoropentyl)-3-(4-methyl-1-naphthoyl)indole binds to and results in increased activity of CNR2 protein] inhibits the reaction [Colforsin results in increased activation of adenylate cyclase activity], in HEK293 Cells (PMID 27194477)
- [1-(5-fluoropentyl)-3-(4-methyl-1-naphthoyl)indole binds to and results in increased activity of CNR2 protein] inhibits the reaction [[Colforsin results in increased activation of adenylate cyclase activity] which results in increased abundance of Cyclic AMP], in HEK293 Cells (PMID 27194477)
- [1-(5-fluoropentyl)-3-(4-methyl-1-naphthoyl)indole binds to and results in increased activity of CNR2 protein] which results in increased adenylate cyclase-inhibiting G protein-coupled acetylcholine receptor signaling pathway, in HEK293 Cells (PMID 27194477)
